Zinc
Squalus acanthias, Comparative Toxicogenomics Database, MeSH D015032

Zinc results in decreased activity of protein:
- CFTR (PMID 16236827)

Interactions in context:
- Zinc inhibits the reaction [trimethyloxamine results in increased expression of HSP70 mRNA] (PMID 17234624)
- Zinc inhibits the reaction [trimethyloxamine results in increased expression of HSP70 protein] (PMID 17234624)
